# Deoxycorticosterone
Organism: Mus musculus

Receptors in cell-cell communication lists:
Nr3c1 (Glucocorticoid receptor): listed by MEBOCOST; metabolite nuclear receptor
Nr3c2 (Mineralocorticoid receptor): listed by MEBOCOST; metabolite nuclear receptor